FBXO11: pathway-derived functional interactions
Reactome functional interaction network. Organism: Homo sapiens.

FBXO11 acts on [activation] TP53.
FBXO11 acts on [catalysis, same complex, shared input] UBE2A.
FBXO11 acts on and is acted on by [catalysis, same complex, shared input] CCDC22, COMMD1, CUL1, DCUN1D3, RBX1, RPS27A, SKP1, UBA52, UBB, UBC.
FBXO11 acts on and is acted on by [catalysis, shared input] BTRC, CCNF, DTX3L, FBXL12, FBXL13, FBXL14, FBXL15, FBXL16, FBXL18, FBXL19, FBXL20, FBXL21P, FBXL22, FBXL3, FBXL4, FBXL5, FBXL7, FBXL8, FBXO10, FBXO15, FBXO17, FBXO2, FBXO21, FBXO22, FBXO27, FBXO30, FBXO31, FBXO32, FBXO4, FBXO40, FBXO41, FBXO44, FBXO6, FBXO7, FBXO9, FBXW10, FBXW11, FBXW12, FBXW2, FBXW4, FBXW5, FBXW7, FBXW8, FBXW9, HECTD2, HERC5, HERC6, HUWE1, LMO7, LONRF1, MIB2, MYLIP, NEDD4L, RBBP6, RBCK1, RLIM, RNF114, RNF115, RNF144B, RNF19A, RNF19B, RNF213, RNF217, SIAH1, SIAH2, SKP2, SMURF2, SPSB1, TRIM21, TRIM36, TRIM69, TRIP12, UBR2, UNKL, WSB1, ZNRF1, ZNRF2.
FBXO11 is acted on by [activation, catalysis, inhibition, same complex, shared input] NEDD8.
FBXO11 is acted on by [catalysis, inhibition, same complex, shared input] DCUN1D1, UBE2M.
FBXO11 is acted on by [catalysis] COPS2, COPS3, COPS4, COPS5, COPS6, COPS7A, COPS7B, COPS8, GPS1.
FBXO11 is functionally linked, without direction, to [same complex, shared input] CAND1.